MNXR184074: reaction in the MetaNetX namespace

Reaction: di-trans,octa-cis-undecaprenyl phosphate (MNXM1372532) = N-acetyl-alpha-D-glucosaminyl-phospho-ditrans,octacis-undecaprenol (MNXM163852) + Gro-P-n-Gro-P-Glc2-DAG (MNXM744350)
Not balanced or not checked.
Compounds:
- di-trans,octa-cis-undecaprenyl phosphate (MNXM1372532; chebi:60392), C55H89O4P, charge -2, SMILES CC(C)=CCC/C(C)=C/CC/C(C)=C/CC/C(C)=C\CC/C(C)=C\CC/C(C)=C\CC/C(C)=C\CC/C(C)=C\CC/C(C)=C\CC/C(C)=C\CC/C(C)=C\COP(=O)([O-])[O-]
- N-acetyl-alpha-D-glucosaminyl-phospho-ditrans,octacis-undecaprenol (MNXM163852; metacycM:CPD-19317), C63H103NO9P, charge -1, SMILES CC(=O)N[C@H]1[C@@H](OP(=O)([O-])OC/C=C(/C)CC/C=C(/C)CC/C=C(/C)CC/C=C(/C)CC/C=C(/C)CC/C=C(/C)CC/C=C(/C)CC/C=C(/C)CC/C=C(\C)CC/C=C(\C)CCC=C(C)C)O[C@H](CO)[C@@H](O)[C@@H]1O
- Gro-P-n-Gro-P-Glc2-DAG (MNXM744350; seedM:cpd37082), C26H43O30P3*3, charge -3, SMILES [*]OC[C@@H](O)COP(=O)([O-])OC[C@@H](O)COP(=O)([O-])OC[C@@H](O)COP(=O)([O-])OC[C@H]1O[C@@H](OC[C@H]2O[C@@H](OC[C@@H](COC([*])=O)OC([*])=O)[C@H](O)[C@@H](O)[C@@H]2O)[C@H](O)[C@@H](O)[C@@H]1O

The same reaction in each source database:
- ModelSEED rxn41477: C55-P-GlcNAc + Gro-P-n-Gro-P-Glc2-DAG = H+ + di-trans,poly-cis-Undecaprenyl phosphate
